Pathway: siroheme biosynthesis
Organism: Saccharomyces cerevisiae (strain ATCC 204508 / S288c) (Baker's yeast)

Class: Porphyrin-containing compound metabolism

Sub-pathway: sirohydrochlorin from precorrin-2
Step 1 of 1: Siroheme biosynthesis protein MET8, gene MET8 (YBR213W), UniProt P15807, EC 1.3.1.76, 4.99.1.4
  precorrin-2 + NAD(+) => sirohydrochlorin + NADH + 2 H(+) [RHEA:15613] PMID:11980703
  siroheme + 2 H(+) => sirohydrochlorin + Fe(2+) [RHEA:24360] PMID:11980703
  Function: Catalyzes the conversion of precorrin-2 into siroheme. This reaction consist of the NAD-dependent oxidation of precorrin-2 into sirohydrochlorin and its subsequent ferrochelation into siroheme.

Sub-pathway: siroheme from sirohydrochlorin
Step 1 of 1: Siroheme biosynthesis protein MET8, gene MET8 (YBR213W), UniProt P15807, EC 1.3.1.76, 4.99.1.4
  precorrin-2 + NAD(+) => sirohydrochlorin + NADH + 2 H(+) [RHEA:15613] PMID:11980703
  siroheme + 2 H(+) => sirohydrochlorin + Fe(2+) [RHEA:24360] PMID:11980703
  Function: Catalyzes the conversion of precorrin-2 into siroheme. This reaction consist of the NAD-dependent oxidation of precorrin-2 into sirohydrochlorin and its subsequent ferrochelation into siroheme.
